EC 2.3.1.269: apolipoprotein N-acyltransferase

Class: Transferases (EC 2.-.-.-) > Acyltransferases (EC 2.3.-.-) > Transferring groups other than amino-acyl groups (EC 2.3.1.-)
Reaction catalysed:
- N-terminal S-1,2-diacyl-sn-glyceryl-L-cysteinyl-[lipoprotein] + a glycerophospholipid = N-acyl-S-1,2-diacyl-sn-glyceryl-L-cysteinyl-[lipoprotein] + a 2-acyl-sn-glycero-3-phospholipid + H(+)
Rhea reactions: N-terminal S-1,2-diacyl-sn-glyceryl-L-cysteinyl-[lipoprotein] + a glycerophospholipid = N-acyl-S-1,2-diacyl-sn-glyceryl-L-cysteinyl-[lipoprotein] + a 2-acyl-sn-glycero-3-phospholipid + H(+) (RHEA:48228)
Comments:
- This bacterial enzyme transfers a fatty acid from a membrane phospholipid to form an amide linkage with the N-terminal cysteine residue of apolipoproteins, generating a triacylated molecule.
Pathways recorded on its proteins:
- Protein modification; lipoprotein biosynthesis (N-acyl transfer) (92)

Swiss-Prot proteins (92 in 88 organisms):
- Agrobacterium fabrum (strain C58 / ATCC 33970) (Agrobacterium tumefaciens (strain C58)): lnt (Q8UID7)
- Aquifex aeolicus (strain VF5): lnt (O67000)
- Azotobacter vinelandii (strain DJ / ATCC BAA-1303): lnt (C1DMW2)
- Bdellovibrio bacteriovorus (strain ATCC 15356 / DSM 50701 / NCIMB 9529 / HD100): lnt (P61032)
- Blochmanniella floridana: lnt (Q7VRA5)
- Bordetella bronchiseptica (strain ATCC BAA-588 / NCTC 13252 / RB50) (Alcaligenes bronchisepticus): lnt (Q7WMN7)
- Bordetella parapertussis (strain 12822 / ATCC BAA-587 / NCTC 13253): lnt (P61033)
- Bordetella pertussis (strain Tohama I / ATCC BAA-589 / NCTC 13251): lnt (P61034)
- Borreliella burgdorferi (strain ATCC 35210 / DSM 4680 / CIP 102532 / B31) (Borrelia burgdorferi): lnt (O51253)
- Bradyrhizobium diazoefficiens (strain JCM 10833 / BCRC 13528 / IAM 13628 / NBRC 14792 / USDA 110): lnt (Q89WA1)
- Brucella melitensis biotype 1 (strain ATCC 23456 / CCUG 17765 / NCTC 10094 / 16M): lnt (Q8YEA6)
- Brucella suis biovar 1 (strain 1330): lnt (Q8FXT9)
- Campylobacter jejuni subsp. jejuni serotype O:2 (strain ATCC 700819 / NCTC 11168): lnt (Q9PNJ9)
- Caulobacter vibrioides (strain ATCC 19089 / CIP 103742 / CB 15) (Caulobacter crescentus): lnt (Q9AC16)
- Chlamydia caviae (strain ATCC VR-813 / DSM 19441 / 03DC25 / GPIC) (Chlamydophila caviae): lnt (Q824Q5)
- Chlamydia muridarum (strain MoPn / Nigg): lnt (Q9PJK8)
- Chlamydia pneumoniae (Chlamydophila pneumoniae): lnt (Q9Z7Q1)
- Chlamydia trachomatis serovar D (strain ATCC VR-885 / DSM 19411 / UW-3/Cx): lnt (O84539)
- Chlorobaculum tepidum (strain ATCC 49652 / DSM 12025 / NBRC 103806 / TLS) (Chlorobium tepidum): lnt (Q8KCC4)
- Chromobacterium violaceum (strain ATCC 12472 / DSM 30191 / JCM 1249 / CCUG 213 / NBRC 12614 / NCIMB 9131 / NCTC 9757 / MK): lnt (Q7NQI3)
- Coxiella burnetii (strain RSA 493 / Nine Mile phase I): lnt (Q820B4)
- Escherichia coli (strain K12): lnt (P23930)
- Escherichia coli O157:H7: lnt (Q8XBK2)
- Escherichia coli O6:H1 (strain CFT073 / ATCC 700928 / UPEC): lnt (Q8FJY4)
- Geobacter metallireducens (strain ATCC 53774 / DSM 7210 / GS-15): lnt (Q39T32)
- Geobacter sulfurreducens (strain ATCC 51573 / DSM 12127 / PCA): lnt (P61035)
- Gillisella ampelina (strain ATCC BAA-846 / DSM 112012 / S4) (Agrobacterium vitis): lnt (B9JZJ6)
- Gloeobacter violaceus (strain ATCC 29082 / PCC 7421): lnt (Q7NJV1)
- Haemophilus ducreyi (strain 35000HP / ATCC 700724): lnt (Q7VM56)
- Haemophilus influenzae (strain ATCC 51907 / DSM 11121 / KW20 / Rd): lnt (P44626)
- Helicobacter hepaticus (strain ATCC 51449 / 3B1): lnt (Q7VFP7)
- Helicobacter pylori (strain ATCC 700392 / 26695) (Campylobacter pylori): lnt (O24982)
- Helicobacter pylori (strain J99 / ATCC 700824) (Campylobacter pylori J99): lnt (Q9ZMQ0)
- Leptospira interrogans serogroup Icterohaemorrhagiae serovar Lai (strain 56601): lnt1 (Q8F724), lnt2 (Q8EYY4)
- Leptospira interrogans serogroup Icterohaemorrhagiae serovar copenhageni (strain Fiocruz L1-130): lnt1 (Q72PB6), lnt2 (Q72MD8)
- Mesorhizobium japonicum (strain LMG 29417 / CECT 9101 / MAFF 303099) (Mesorhizobium loti (strain MAFF 303099)): lnt (Q98BJ6)
- Methylococcus capsulatus (strain ATCC 33009 / NCIMB 11132 / Bath): lnt (Q608N5)
- Mycobacterium bovis (strain BCG / Pasteur 1173P2): lnt (A0A0H3M5A8)
- Mycobacterium tuberculosis (strain ATCC 25618 / H37Rv): ppm1 (O53493)
- Mycolicibacterium smegmatis (strain ATCC 700084 / mc(2)155) (Mycobacterium smegmatis): lnt (A0QZ13)
- Neisseria meningitidis serogroup A / serotype 4A (strain DSM 15465 / Z2491): lnt (Q9JVA8)
- Neisseria meningitidis serogroup B (strain ATCC BAA-335 / MC58): lnt (Q9K0A2)
- Nitrosomonas europaea (strain ATCC 19718 / CIP 103999 / KCTC 2705 / NBRC 14298): lnt (Q820C9)
- Nostoc sp. (strain PCC 7120 / SAG 25.82 / UTEX 2576): lnt (Q8YYI9)
- Parasynechococcus marenigrum (strain WH8102): lnt (Q7U5S4)
- Pasteurella multocida (strain Pm70): lnt (Q9CM14)
- Photobacterium profundum (strain SS9): lnt (Q6LNA1)
- Photorhabdus laumondii subsp. laumondii (strain DSM 15139 / CIP 105565 / TT01) (Photorhabdus luminescens subsp. laumondii): lnt (Q7N750)
- Prochlorococcus marinus (strain MIT 9313): lnt (Q7V8K1)
- Prochlorococcus marinus (strain SARG / CCMP1375 / SS120): lnt (Q7VAT8)
- Prochlorococcus marinus subsp. pastoris (strain CCMP1986 / NIES-2087 / MED4): lnt (Q7V0G7)
- Pseudomonas aeruginosa (strain ATCC 15692 / DSM 22644 / CIP 104116 / JCM 14847 / LMG 12228 / 1C / PRS 101 / PAO1): lnt (Q9ZI86)
- Pseudomonas aeruginosa (strain LESB58): lnt (B7V9D2)
- Pseudomonas aeruginosa (strain UCBPP-PA14): lnt (Q02SF2)
- Pseudomonas paraeruginosa (strain DSM 24068 / PA7) (Pseudomonas aeruginosa (strain PA7)): lnt (A6V0C5)
- Pseudomonas putida (strain ATCC 47054 / DSM 6125 / CFBP 8728 / NCIMB 11950 / KT2440): lnt (Q88DN4)
- Pseudomonas syringae pv. tomato (strain ATCC BAA-871 / DC3000): lnt (Q87VX7)
- Ralstonia nicotianae (strain ATCC BAA-1114 / GMI1000) (Ralstonia solanacearum): lnt (Q8Y210)
- Rhizobium etli (strain CIAT 652): lnt (B3PZB2)
- Rhizobium leguminosarum bv. trifolii (strain WSM2304): lnt (B5ZMX7)
- Rhizobium meliloti (strain 1021) (Ensifer meliloti) (Sinorhizobium meliloti): lnt (P58377)
- Rhizobium rhizogenes (strain K84 / ATCC BAA-868) (Agrobacterium radiobacter): lnt (B9J8B4)
- Rhodopirellula baltica (strain DSM 10527 / NCIMB 13988 / SH1): lnt (Q7UGJ8)
- Rhodopseudomonas palustris (strain ATCC BAA-98 / CGA009): lnt (P61036)
- Rickettsia bellii (strain RML369-C): lnt (Q1RH27)
- Rickettsia conorii (strain ATCC VR-613 / Malish 7): lnt (Q92IC5)
- Rickettsia felis (strain ATCC VR-1525 / URRWXCal2) (Rickettsia azadi): lnt (Q4ULZ6)
- Rickettsia prowazekii (strain Madrid E): lnt (Q9ZDG3)
- Rickettsia typhi (strain ATCC VR-144 / Wilmington): lnt (Q68X09)
- Salmonella typhi: lnt (Q8Z8G7)
- Salmonella typhimurium (strain LT2 / SGSC1412 / ATCC 700720): lnt (O87576)
- Shewanella oneidensis (strain ATCC 700550 / JCM 31522 / CIP 106686 / LMG 19005 / NCIMB 14063 / MR-1): lnt (Q8EHP1)
- Shigella flexneri: lnt (Q820C8)
- Sinorhizobium fredii (strain NBRC 101917 / NGR234): lnt (C3MF13)
- Sinorhizobium medicae (strain WSM419) (Ensifer medicae): lnt (Q52910)
- Synechocystis sp. (strain ATCC 27184 / PCC 6803 / Kazusa): lnt (P74055)
- Thermosynechococcus vestitus (strain NIES-2133 / IAM M-273 / BP-1): lnt (Q8DIC3)
- Thermotoga maritima (strain ATCC 43589 / DSM 3109 / JCM 10099 / NBRC 100826 / MSB8): lnt (Q9WZ43)
- Treponema denticola (strain ATCC 35405 / DSM 14222 / CIP 103919 / JCM 8153 / KCTC 15104): lnt1 (P61037), lnt2 (P61038)
- Treponema pallidum (strain DSM 117211 / Nichols): lnt1 (O83279), lnt2 (O83432)
- Verminephrobacter eiseniae (strain EF01-2): lnt (A1WJU9)
- Vibrio cholerae serotype O1 (strain ATCC 39315 / El Tor Inaba N16961): lnt (Q9KTE4)
- Vibrio parahaemolyticus serotype O3:K6 (strain RIMD 2210633): lnt (Q87RP8)
- Vibrio vulnificus (strain CMCP6): lnt (Q8DFE4)
- Vibrio vulnificus (strain YJ016): lnt (Q7MN04)
- Wigglesworthia glossinidia brevipalpis: lnt (Q8D2A8)
- Wolinella succinogenes (strain ATCC 29543 / DSM 1740 / CCUG 13145 / JCM 31913 / LMG 7466 / NCTC 11488 / FDC 602W) (Vibrio succinogenes): lnt (Q7MAR3)
- Yersinia pestis: lnt (Q8D124)
